BgaR regulon
Bifidobacterium breve DSM 20213, RegPrecise 3

Biological process: Galactosides utilization
Effector: Beta-galactosides
Regulator family: LacI
Regulator locus tag: BIFBRE_00761
Regulog: BgaR - Bifidobacteriaceae
Regulator type: Transcription factor
Size: 2 genes in 2 operons
Method: comparative genomics reconstruction; positions are relative to the first gene's start codon

Regulated operons:
- bgaR. Site: AATTGTTTACGTTATCATCA at -208 (score 5.5). Genes: bgaR (BIFBRE_00761): Transcriptional regulator for beta-galactosides utilization, LacI family.
- bgaX. Site: AGATGTTATCGCAACCATAG at -156 (score 5.3). Genes: bgaX (BIFBRE_00764): Putative beta-galactoside ABC transport system, periplasmic component.
